Catalpol
KEGG compound C09773

Properties:
* Formula: C15H22O10
* Exact mass: 362.1213
* Mol weight: 362.33

Classification:
* Lipids > PR  Prenol lipids > PR01 Isoprenoids > PR0102 C10 isoprenoids (monoterpenes) > PR010207 Iridoid, 10-alkyliridoid and secoiridoid monoterpenoids
* Phytochemical compounds > Terpenoids > Monoterpenoids (C10) > Iridoids
* Glycosides > O-glycosides > Iridoid glycosides

Cross-references:
* CAS: 2415-24-9
* PubChem: 11961
* ChEBI: 69797
* LIPIDMAPS: LMPR0102070007
* KNApSAcK: C00003075
* J-GLOBAL: J14.356A
